Organism: Ehrlichia canis (strain Jake)

Sub-pathway: pyruvate from D-glyceraldehyde 3-phosphate
Step 3 of 5: 2,3-bisphosphoglycerate-independent phosphoglycerate mutase, gene gpmI (Ecaj_0523), UniProt Q3YRU6, EC 5.4.2.12
  (2R)-2-phosphoglycerate = (2R)-3-phosphoglycerate [RHEA:15901]
  Cofactors: Mn(2+)
  Evidence for the pathway: by sequence model
Step 4 of 5: Enolase, gene eno (Ecaj_0489), UniProt Q3YRX9, EC 4.2.1.11
  (2R)-2-phosphoglycerate = phosphoenolpyruvate + H2O [RHEA:10164]
  Cofactors: Mg(2+)
  Location: Cytoplasm. Secreted. Cell surface
  Evidence for the pathway: by sequence model

Pathway: glycolysis (carbohydrate degradation) in Ehrlichia canis (strain Jake).
